Reaction: 2,4,6-triaminotoluene = 2,4-diamino-6-hydroxylaminotoluene
Not balanced or not checked.

The same reaction in each source database:
- KEGG: 2,4-Diamino-6-hydroxylaminotoluene <=> 2,4,6-Triaminotoluene
- ModelSEED: 2,4-Diamino-6-hydroxylaminotoluene = 2,4,6-Triaminotoluene

Names: R08035; dissimilatory sulfite reductase
EC numbers: 1.8.1.22 (dissimilatory sulfite reductase); 1.8.99.3 (Transferred entry: 1.8.99.5)
Source identifiers: KEGG R08035, ModelSEED rxn07825
MetaNetX MNXR111617
